Regulator: PCIF1 (phosphorylated CTD interacting factor 1)
Species: Homo sapiens
Database: CollecTRI2
Regulator class: candidate transcription cofactor
Content: signed links from curated resources and from text mining of abstracts (ExTRI2); counts in brackets are statements of an increase or a decrease

Activated targets (3):
- TGFB1 (transforming growth factor beta 1): ExTRI2; PMID 36514940
- TMPRSS2 (transmembrane serine protease 2): ExTRI2 (2 up, 0 down); PMID 36689652
- FOS (Fos proto-oncogene, AP-1 transcription factor subunit): ExTRI2; PMID 36514940

Repressed targets (3):
- ACE2 (angiotensin converting enzyme 2): ExTRI2 (1 up, 1 down); PMID 36689652
- INS (insulin): ExTRI2; PMID 20811152
- PDX1 (pancreatic and duodenal homeobox 1): ExTRI2 (1 up, 6 down); PMID 15121856, 20811152, 17126328

Targets with no sign in the literature, given a positive sign by the database's default rules (2):
- TET2 (tet methylcytosine dioxygenase 2): ExTRI2; PMID 37643007
- TM9SF1 (transmembrane 9 superfamily member 1): ExTRI2; PMID 35597784
